Organism: Homo sapiens
Source: CORUM
Cell line: COS-7 cells
Purification: two hybrid; coimmunoprecipitation; gst pull down
Reference: PMID 16914116

Subunits (2):
- MCM3AP (minichromosome maintenance complex component 3 associated protein): Germinal-center associated nuclear protein
- NR3C1 (nuclear receptor subfamily 3 group C member 1): Glucocorticoid receptor

Complex: MCM3AP-NR3C1 complex
Glucocorticoids are unable to inhibit DNA replication in HeLa cells overexpressing MCM3AP suggesting a role for both glucocorticoid receptor (NR3C1) and MCM3AP in regulating cell proliferation. Formation of the MCM3AP-NR3C1 complex is not ligand(dexamethasone)-dependent.
Synonyms: MCM3AP-GR complex
Functions: cell population proliferation
